Automatic matches of the figure's words to Homo sapiens gene names (unchecked): MAL2, PCNA, CDK2, CDK7

Caption: Coordinately up-regulated cell cycle genes in CD8+ T cells from the VIR group (VIR versus BDL) illustrated in cell cycle pathway from Kyoto Encyclopedia of Genes and Genomes (KEGG; http://www.genome.jp/kegg/). The proteins encoded by coordinately up-regulated cell cycle genes are highlighted in red.
Paper: Genome-wide analysis of primary CD4+ and CD8+ T cell transcriptomes shows evidence for a network of enriched pathways associated with HIV disease. Jing Qin Wu, et al. Retrovirology. 2011;8:18-18. PMC3068086, Figure 5
Pathway figure: Coordinately up-regulated cell cycle genes in CD8+ T cells from the VIR group (VIR versus BDL) illustrated in cell cycle pathway from Kyoto Encyclopedia of Genes and Genomes (KEGG; http://www.genome.jp/kegg/)
